Pathway figure: Rejuvenation increases leaf biomass and flavonoid accumulation in Ginkgo biloba
Paper: Rejuvenation increases leaf biomass and flavonoid accumulation in Ginkgo biloba. Zhaogeng Lu, et al. Hortic Res. 2022;9:uhab018. PMC8769038, F5

Caption: Putative flavonoid biosynthetic pathway in G. biloba. The proposed metabolic pathways were drawn based on information in the literature and the KEGG database of metabolic pathways. The differentially abundant metabolites and differentially expressed genes between the control and truncation treatments are listed in blue and red text, respectively.
